Pathway: selenocysteinyl-tRNA(Sec) biosynthesis
Organism: Burkholderia ambifaria (strain ATCC BAA-244 / DSM 16087 / CCUG 44356 / LMG 19182 / AMMD) (Burkholderia cepacia (strain AMMD))

Class: Aminoacyl-tRNA biosynthesis

Sub-pathway: L-seryl-tRNA(Sec) from L-serine and tRNA(Sec)
Step 1 of 1: Serine--tRNA ligase, gene serS (Bamb_0839), UniProt Q0BHH5, EC 6.1.1.11
  tRNA(Ser) + L-serine + ATP = L-seryl-tRNA(Ser) + AMP + diphosphate + H(+) [RHEA:12292]
  tRNA(Sec) + L-serine + ATP = L-seryl-tRNA(Sec) + AMP + diphosphate + H(+) [RHEA:42580]
  Location: Cytoplasm
  Evidence for the pathway: by sequence model
